Gene list: BUCKHOUT_FE-DEFICIENCY_WEAKLY_UP
Species: Arabidopsis thaliana
Database: PlantGSEA
Description: Up-regulated weakly by Fe deficiency (Table 4-5 PubmedID:19348669)
Collection: Literature

Genes (27):
AT1G01570, AT1G14190, AT1G18910, AT2G15830, AT2G20030, AT2G29995, AT2G42750, AT3G06890, AT3G56360, AT3G61410, AT4G38950, AT5G19700, BEN1, BTS, DGAT3, FRU, GLP5, IREG2, IREG3, MAPKKK16, NRAMP4, PFK1, PGR5-LIKE A, PIRL8, PYE,
RAD52-2, ZIF1
